Regulon: LeuO regulon
Species: Enterobacter sp. 638
Database: RegPrecise 3
Effector: Guanosine 3',5'-bis(diphosphate)
Regulator family: LysR
Regulator locus tag: Ent638_0623
Regulog: LeuO - Enterobacteriales
Regulator type: Transcription factor
Regulation mode: activator
Size: 1 genes in 1 operons
Method: comparative genomics reconstruction; positions are relative to the first gene's start codon

Regulated operons:
Operon leuO
  Site: ATTCATTGGATTTAT at -229 (score 4.6)
  leuO (Ent638_0623): Dual transcriptional regulator LeuO, LysR family
